MNXR195831: reaction in the MetaNetX namespace

Reaction: 6-oxo-2-hydroxy-7-(4'-chlorophenyl)-3,8,8-trichloroocta-2E,4E,7E-trienoate + H(+) + H2O = 2-Hydroxy-3-chloropenta-2,4-dienoate + 2-(4'-Chlorophenyl)-3,3-dichloropropenoate
Mass and charge balanced.
Compounds:
- 6-oxo-2-hydroxy-7-(4'-chlorophenyl)-3,8,8-trichloroocta-2E,4E,7E-trienoate (MNXM1369028; chebi:2226), C14H7Cl4O4, charge -1, SMILES O=C(/C=C/C(Cl)=C(\O)C(=O)[O-])C(C1=CC=C(Cl)C=C1)=C(Cl)Cl
- H(+) (MNXM1; mnx:PROTON), H, charge 1, SMILES [H+]
- H2O (WATER; mnx:WATER), H2O, charge 0, SMILES [H]O[H]
- 2-Hydroxy-3-chloropenta-2,4-dienoate (MNXM1370858; keggC:C11353), C5H5ClO3, charge 0, SMILES C=C/C(Cl)=C(\O)C(=O)O
- 2-(4'-Chlorophenyl)-3,3-dichloropropenoate (MNXM4963; keggC:C06646), C9H5Cl3O2, charge 0, SMILES O=C(O)C(C1=CC=C(Cl)C=C1)=C(Cl)Cl
EC numbers: 3.7.1.-

The same reaction in each source database:
- KEGG R05363: 6-Oxo-2-hydroxy-7-(4'-chlorophenyl)-3,8,8-trichloroocta-2E,4E,7E-trienoate + H2O <=> 2-(4'-Chlorophenyl)-3,3-dichloropropenoate + 2-Hydroxy-3-chloropenta-2,4-dienoate
